An enzyme

[Reaction]
  ADP-L-glycero-beta-D-manno-heptose + an alpha-Kdo-(2->4)-alpha-Kdo-(2->6)-[lipid A] = ADP + an alpha-Hep-(1->5)-[alpha-Kdo-(2->4)]-alpha-Kdo-(2->6)-[lipid A]

[Reactions in KEGG]
  ADP-L-glycero-beta-D-manno-heptose + G00651 <=> ADP + G06499 (R13003)

[Substrates]
  ADP-L-glycero-beta-D-manno-heptose; alpha-Kdo-(2->4)-alpha-Kdo-(2->6)-lipid A

[Products]
  ADP; alpha-Hep-(1->5)-[alpha-Kdo-(2->4)]-alpha-Kdo-(2->6)-[lipid A]

This enzyme is lipopolysaccharide heptosyltransferase I.
EC 2.4.99.23
Class: Transferases > Glycosyltransferases > Transferring other glycosyl groups
Systematic name: ADP-L-glycero-beta-D-manno-heptose:an alpha-Kdo-(2->4)-alpha-Kdo-(2->6)-[lipid A] 5-alpha-heptosyltransferase
Also called: HepI; rfaC (gene name); WaaC; heptosyltransferase I (ambiguous)

[Comment]
  The enzyme catalyses a glycosylation step in the biosynthesis of the inner core oligosaccharide of the lipopolysaccharide (endotoxin) of many Gram-negative bacteria.

[Orthologs]
  lipopolysaccharide heptosyltransferase I (waaC, rfaC, K02841): E. coli waaC

[History]
  EC 2.4.99.23 created 2022

[References]
  Kadrmas JL and Raetz CR. Enzymatic synthesis of lipopolysaccharide in Escherichia coli. Purification and properties of heptosyltransferase i. J Biol Chem 273:2799-807 (1998) PMID:9446588
  de Kievit TR and Lam JS. Isolation and characterization of two genes, waaC (rfaC) and waaF (rfaF), involved in Pseudomonas aeruginosa serotype O5 inner-core biosynthesis. J Bacteriol 179:3451-7 (1997) PMID:9171387
  Klena JD et al. Cloning, sequencing, and characterization of the lipopolysaccharide biosynthetic enzyme heptosyltransferase I gene (waaC) from Campylobacter jejuni and Campylobacter coli. Gene 222:177-85 (1998) PMID:9831648
  Gronow S et al. Characterization of the physiological substrate for lipopolysaccharide heptosyltransferases I and II. J Endotoxin Res 7:263-70 (2001) PMID:11717579
  Grizot S et al. Structure of the Escherichia coli heptosyltransferase WaaC: binary complexes with ADP and ADP-2-deoxy-2-fluoro heptose. J Mol Biol 363:383-94 (2006) PMID:16963083
